SAFB: innate immunity interactions
Curated in InnateDB. Organism: Homo sapiens.

- EED interacts with SAFB (physical association). anti bait coimmunoprecipitation, epithelial cell, prostate gland, PMID 24457600; affinity chromatography technology, PMID 24457600
- SAFB physically interacts with SREK1 (physical interaction). pull down, PMID 14559993
- ZFP41 interacts with SAFB (physical association). anti tag coimmunoprecipitation, epithelial cell, embryonic kidney cell line, PMID 26186194